Candidate Homo sapiens genes, from OCR of the figure and alias matching: APC, CDC42, CYC1, CRK, SRC, NF1, JUN, MKKS, MOS, GRB2, FOS, EGFR, RHO, BAS, STAT3, MTOR, PTEN, FAP, FAS, BAD, BID

Caption: Signal transduction in solid cancer cells including hepatocellular carcinoma. Some of the genes known to be functionally altered are highlighted in red. These signaling pathways, including growth factor pathway, Wnt pathway, Hedgehog pathway, Akt/mammalian target of rapamycin (mTOR) pathway, and Jak/Stat pathway, can be a molecular targets for treatment of hepatocellular carcinoma. (Cited and modified from Hanahan et al[] with permission.) EGFR: Epidermal growth factor receptor; TGF: Transforming growth factor; IGF: Insulin-like growth factor; MAPK: Mitogen-activated protein kinase; PI3K: Phosphoinositide 3-kinase; ERK: Extracellular signaling-regulated kinase; NF-κB: Nuclear factor-kappa B; IL: Interleukin.
Paper: Signaling pathway/molecular targets and new targeted agents under development in hepatocellular carcinoma. Masatoshi Kudo. World J Gastroenterol. 2012 Nov 14;18(42):6005-6017. PMC3496878, Figure 1
Pathway figure: Signal transduction in solid cancer cells including hepatocellular carcinoma
